Variant: INS mutation
KEGG variant 3630v1, Homo sapiens
Type: Loss of function
Gene: INS  insulin preproprotein

Variations:
  mutations; OmimVar: 176730

Networks:
  Hormone/cytokine signaling (nt06325)

Diseases:
  Type 1 diabetes mellitus (H00408)
  Maturity onset diabetes of the young (MODY) (H00410)
  Permanent neonatal diabetes mellitus (H00512)

References:
  Molven A et al. Mutations in the insulin gene can cause MODY and autoantibody-negative type 1 diabetes. Diabetes 57:1131-5 (2008) doi:10.2337/db07-1467
  Stoy J et al. Insulin gene mutations as a cause of permanent neonatal diabetes. Proc Natl Acad Sci U S A 104:15040-4 (2007) doi:10.1073/pnas.0707291104
  Boesgaard TW et al. Further evidence that mutations in INS can be a rare cause of Maturity-Onset Diabetes of the Young (MODY). BMC Med Genet 11:42 (2010) doi:10.1186/1471-2350-11-42
